LRRC32 (Homo sapiens): relations recorded in Comparative Toxicogenomics Database
Pathway Commons computed the links between genes from records about chemicals. Many just mean that two genes share a chemical or a treatment in the cited papers.

LRRC32 is affected by 17beta-estradiol [PMID 17404688]; CGP 52608 [PMID 28238834]; N(alpha)-methyl-L-tryptophan [PMID 31054353]; S-(1,2-dichlorovinyl)-L-cysteine [PMID 35811015]; aflatoxin B1 [PMID 30157460]; aldehyde [PMID 25014914]; all-trans-retinoic acid [PMID 33167477]; benzo[a]pyrene [PMID 27901495, 30453624]; benzo[e]pyrene [PMID 30157460]; beta-naphthoflavone [PMID 32858204]; bisphenol A [PMID 27685785, 30951980, 32622090]; butanal [PMID 26079696]; cadmium atom [PMID 29741670]; cobalt dichloride [PMID 19320972]; cytarabine [PMID 21198554]; dexamethasone [PMID 25047013]; doxorubicin [PMID 29803840]; lipopolysaccharide [PMID 35811015]; methapyrilene [PMID 30157460]; nickel atom [PMID 24768652, 25583101]; pentanal [PMID 26079696]; phenobarbital [PMID 19084549]; progesterone [PMID 17404688]; propanal [PMID 26079696]; silicon dioxide [PMID 25895662].
LRRC32 is affected by sodium arsenite [PMID 34032870]; triadimefon [PMID 26705709]; trichostatin A [PMID 26705709]; valproic acid [PMID 23179753, 25979313, 26705709, 28001369, 29154799].
LRRC32 is in a complex with RORA.